Relations of Homo sapiens acyl-CoA in HumanCyc, through Pathway Commons
The pairs below are inferred automatically from reactions and complexes. Any citations are for those, not for the pair itself.

acyl-CoA is used to produce 1,2-diacyl-sn-glycero-3-phosphocholine(1+); 1,2-diglyceride; N-acylglycine.
acyl-CoA reacts with 1-O-acyl-sn-glycero-3-phosphocholine(1+) [PMID 16243729, 16704971, 16864775, 17182612, 18195019, 18458083 and 1 more]; 2-monoglyceride [PMID 12618427, 12824082, 14970677, 25838202]; glycine zwitterion.